Complex: Irs2-Pik3cd-Pik3r2 complex
Organism: Mus musculus
Source: CORUM 5.0

Subunits:
- Irs2
- Pik3cd
- Pik3r2